iMM1415: Vitamin A Metabolism
Organism: Mus musculus
32 reactions and 12 genes.

- Beta-Carotene + O2 -> 2 All-trans-Retinal in the cytosol. Beta-Carotene dioxygenase (EC 1.14.99.36, 1.13.11.63), encoded by Bco1.
- H2O + NAD+ + All-trans-Retinal <-> 2 H+ + NADH + Retinoate in the cytosol. Retinal dehydrogenase (EC 1.2.1.36), no gene assigned.
- O2 + 2 Retinoate -> 2 4-oxo-retonoic acid in the cytosol. 4-oxo-retinoic acid formation (oxidation), no gene assigned.
- 4-oxo-retonoic acid <-> 13-cis-oxo-retinoic acid in the cytosol. 13-cis-4-oxo-retinoic acid isomerase, no gene assigned.
- H+ + NADPH + O2 + Retinoate -> H2O + 4 hydroxy retinoic acid + NADP+ in the cytosol. Retinoic acid hydroxylation (P450) (EC 1.14.14.1), no gene assigned.
- Retinoate <-> 13-cis-retinoate in the cytosol. 13-cis-retinoic acid isomerase, encoded by Gstm2 or Gstm2.
- 2 13-cis-retinoate + O2 -> 2 13-cis-oxo-retinoic acid in the cytosol. 13-cis-4-oxo-retinoic acid formation (oxidation), no gene assigned.
- H2O + NAD+ + Cis-13-retinal <-> 13-cis-retinoate + 2 H+ + NADH in the cytosol. Retinal dehydrogenase, no gene assigned.
- ATP C10H12N5O13P3 + CoA + Retinoate -> AMP C10H12N5O7P + Diphosphate + Retncoa c in the cytosol. Retinoyl CoA formation, no gene assigned.
- H2O + NADP+ + All-trans-Retinal -> 2 H+ + NADPH + Retinoate in the cytosol. Retinal dehydrogenase (NADPH), no gene assigned.
- All-trans-Retinal <-> 11-cis-Retinal in the cytosol. Retinal isomerase (11-cis) (EC 5.2.1.3), no gene assigned.
- NAD+ + 11-cis-Retinol <-> H+ + NADH + 11-cis-Retinal in the cytosol. Retinol dehydrogenase (11-cis,NADH) (EC 1.1.1.315), encoded by Rdh5.
- All-trans-Retinal <-> Cis-9-retinal in the cytosol. Retinal isomerase (9-cis), no gene assigned.
- NAD+ + 9-cis-retinol <-> H+ + NADH + Cis-9-retinal in the cytosol. Retinol dehydrogenase (9-cis,NADH) (EC 1.1.1.315), encoded by Rdh5.
- NAD+ + All-trans-Retinol <-> H+ + NADH + All-trans-Retinal in the cytosol. Retinol dehydrogenase (all-trans) (EC 1.1.1.105, 1.1.1.1), encoded by Rdh5 or Rdh1.
- Phosphatidylcholine (homo sapiens) + All-trans-Retinol -> Lysophosphatidylcholine (homo sapiens) + Fatty acid retinol in the cytosol. Lecithin retinol acyltransferase, encoded by Lrat.
- NADP+ + All-trans-Retinol -> H+ + NADPH + All-trans-Retinal in the cytosol. Retinol dehydrogenase (all-trans,NADPH) (EC 1.1.1.300, 1.1.1.-), encoded by Rdh10 or Rdh13 or Rdh12 or Rdh11 or Sdr16c5 or Rdh14 or Rdh8.
- Rtotal2coa c + All-trans-Retinol -> CoA + Fatty acid retinol in the cytosol. Retinol acyltransferase, no gene assigned.
- Fatty acid 9-cis-retinol + H2O -> R total 2 position + H+ + 9-cis-retinol in the extracellular space. Retinyl ester hydrolase (9-cis), extracellular, no gene assigned.
- Fatty acid 11-cis-retinol + H2O -> R total 2 position + H+ + 11-cis-Retinol in the extracellular space. Retinyl ester hydrolase (11-cis), extracellular, no gene assigned.
- H2O + Fatty acid retinol -> R total 2 position + H+ + All-trans-Retinol in the extracellular space. Retinyl ester hydrolase, extracellular, no gene assigned.
- All-trans-Retinol <-> 11-cis-Retinol in the cytosol. Retinol isomerase (11-cis) (EC 5.2.1.7), no gene assigned.
- Phosphatidylcholine (homo sapiens) + 11-cis-Retinol -> Fatty acid 11-cis-retinol + Lysophosphatidylcholine (homo sapiens) in the cytosol. Lecithin retinol acyltransferase (11-cis), no gene assigned.
- Fatty acid 11-cis-retinol + H2O -> R total 2 position + H+ + 11-cis-Retinol in the cytosol. Retinyl ester hydrolase (11-cis), no gene assigned.
- NADP+ + 11-cis-Retinol -> H+ + NADPH + 11-cis-Retinal in the cytosol. Retinol dehydrogenase (11-cis,NADPH) (EC 1.1.1.-), encoded by Rdh13 or Rdh12 or Rdh11 or Rdh14 or Sdr16c5.
- All-trans-Retinol <-> 9-cis-retinol in the cytosol. Retinol isomerase (9-cis), no gene assigned.
- Phosphatidylcholine (homo sapiens) + 9-cis-retinol -> Fatty acid 9-cis-retinol + Lysophosphatidylcholine (homo sapiens) in the cytosol. Lecithin retinol acyltransferase (9-cis), no gene assigned.
- Fatty acid 9-cis-retinol + H2O -> R total 2 position + H+ + 9-cis-retinol in the cytosol. Retinyl ester hydrolase (9-cis), no gene assigned.
- NADP+ + 9-cis-retinol -> H+ + NADPH + Cis-9-retinal in the cytosol. Retinol dehydrogenase (9-cis,NADPH) (EC 1.1.1.-), encoded by Sdr16c5 or Rdh13 or Rdh12 or Rdh11 or Rdh14 or Rdh8.
- All-trans-Retinol <-> Cis-13-retinol in the cytosol. Retinol isomerase (13-cis), no gene assigned.
- NAD+ + Cis-13-retinol <-> H+ + NADH + Cis-13-retinal in the cytosol. Retinol dehydrogenase (13-cis,NADH), encoded by Rdh5.
- H2O + NADP+ + Cis-13-retinal -> 13-cis-retinoate + 2 H+ + NADPH in the cytosol. Retinal dehydrogenase (NADPH), no gene assigned.